Kinetic measurements of one enzymatic reaction
Streptomyces galilaeus: aclacinomycin-T 2-deoxy-L-fucose transferase (EC 2.4.1.327).
  - forward direction; rate law Michaelis-Menten; recombinant; pH 7.5, 25 °C; concentration(Rhodosaminyl-aklavinone) 6.25e-05 to 0.0015 M, Km(Rhodosaminyl-aklavinone) 0.0001091 ± 5.2e-06 M, concentration(dTDP-2-deoxy-beta-L-fucose) 0.0005 M, concentration(unknown compound) 5e-07 M
  - forward direction; rate law Michaelis-Menten; recombinant; pH 7.5, 25 °C; concentration(Rhodosaminyl-aklavinone) 0.001 M, Km(dTDP-2-deoxy-beta-L-fucose) 0.0001489 ± 1.01e-05 M, concentration(dTDP-2-deoxy-beta-L-fucose) 6.25e-05 to 0.0015 M, kcat 1.09 ± 0.02 s^-1, concentration(unknown compound) 5e-07 M
Also curated for: Streptomyces galilaeus EC 2.4.1.327 aclacinomycin-T 2-deoxy-L-fucose transferase (PMID 15078101).

Reaction: dTDP-2-deoxy-beta-L-fucose + Rhodosaminyl-aklavinone <-> dTDP + 2-Deoxy-fucosyl-rhodosaminyl-aklavinone (SABIO-RK)
MetaNetX Reaction: MNXR172383